Tabelecleucel (USAN)
KEGG drug D11146
Also called: Ebvallo (TN)

## Properties
Type: Cellular therapy product

## Efficacy
Immunomodulator, EBV-specific T-cell

## Classification
Anatomical Therapeutic Chemical (ATC) classification > L ANTINEOPLASTIC AND IMMUNOMODULATING AGENTS > L01 ANTINEOPLASTIC AGENTS > L01X OTHER ANTINEOPLASTIC AGENTS > L01XL Antineoplastic cell and gene therapy > L01XL09 Tabelecleucel
New drug approvals in Europe [br08329.html] > European public assessment reports (EPAR) authorised medicine
New drug approvals in the USA, Europe and Japan [br08328.html] > Approval dates by FDA, EMA and PMDA

## Comment
Treatment of relapsed or refractory Epstein-Barr virus positive post-transplant lymphoproliferative disease (EBV+PTLD)
ATC code: L01XL09

## Cross-references
PubChem: 376219070
